poly(hexamethylenebiguanidinium)
Homo sapiens, Comparative Toxicogenomics Database, MeSH C107145

Poly(hexamethylenebiguanidinium) results in increased expression of protein:
- IL1A, TNF (PMID 25111876)

Effects on cell and tissue processes:
- poly(hexamethylenebiguanidinium) results in increased positive regulation of cell death, in HeLa Cells (PMID 25111876)
- poly(hexamethylenebiguanidinium) results in increased positive regulation of cell death, in Hep G2 Cells (PMID 25111876)
